Curated lipid reactions of one Mus musculus enzyme (SwissLipids):

1. 1-(9Z-octadecenoyl)-sn-glycero-3-phosphocholine + H2O => choline alfoscerate + H+ + (9Z)-octadecenoate (RHEA:40808)
2. H2O + 1-(9Z-octadecenoyl)-sn-glycero-3-phospho-L-serine => H+ + sn-glycero-3-phosphoserine + (9Z)-octadecenoate (RHEA:40500)
3. 1-(9Z-octadecenoyl)-sn-glycero-3-phosphoethanolamine + H2O => H+ + (9Z)-octadecenoate + sn-glycero-3-phosphoethanolamine (RHEA:40896)
4. 1-hexadecanoyl-sn-glycero-3-phosphocholine + H2O => sn-glycerol 3-phosphate + hexadecanoate + H+ (RHEA:40436)
5. H2O + 1-hexadecanoyl-sn-glycero-3-phosphate => H+ + sn-glycerol 3-phosphate + hexadecanoate (RHEA:49093)

Name of this entry: Pnpla7 (Patatin-like phospholipase domain-containing protein 7, A2AJ88), Mus musculus.